Establishment of type 2 inflammation in ECRS
Formation of nasal polyps: The roles of innate type 2 inflammation and deposition of fibrin. Tetsuji Takabayashi, et al. J Allergy Clin Immunol. ;145(3):740-750. PMC7263055, F2

Establishment of type 2 inflammation in ECRS. Innate response to exogeneous proteases from allergens, such as pollen, mite, fungi, and microorganisms, can induce the epithelial-derived cytokines IL-33, IL-25, and TSLP, which drive the activation of ILC2s to release type 2 cytokines in an antigen-independent manner. An imbalance between allergen proteases and EPIs might play a role in the initiation and exacerbation of type 2 inflammation in ECRS. Intraepithelial mast cells, showing a tryptase+, chymase− phenotype (MC-T), enhance type 2 inflammation. Cystatin SN enhances TSLP expression, and that stimulation with TSLP or IL-33 increased cystatin SN expression in nasal epithelial cells. Cystatin SN plays a role in eosinophilic inflammation in ECRS through inducing CCL11 and periostin expression in NPs fibroblast. Downregulation of the tPA/LRP-1 pathway reduces NO production. NO contributes to the local host defense through regulation of ciliary motility. mDC, Myeloid dendritic cell.

Automatic matches of the figure's words to Homo sapiens gene names (unchecked): SPINK5, TSLP, IL25, IL33, LRP1, ITPA, CCL11
